Protein: SLT2
Species: Saccharomyces cerevisiae S288C
Database: Gene Ontology annotations (SGD)
Regulator gene: S000001072, mitogen-activated serine/threonine-protein kinase SLT2

Targets (2):
- NAB2 (S000003090), mRNA-binding protein NAB2: target of protein serine/threonine kinase activity, direct assay, PMID 20823268
- SSN8 (S000004970), cyclin-dependent protein serine/threonine kinase regulator SSN8: target of protein serine/threonine kinase activity, direct assay, PMID 24554767
